Ortholog: protein HIRA/HIR1
KEGG ortholog K11293
Symbol: HIRA, HIR1

[Functional classification]
KEGG Orthology (KO) > Brite Hierarchies > Protein families: genetic information processing > Chromosome and associated proteins
Chromosome and associated proteins > Eukaryotic type > Nucleosome assembly factors > Histone chaperones > Other Histone chaperones and regulators

[Genes in model organisms]
Homo sapiens (human): HIRA
Mus musculus (house mouse): Hira
Drosophila melanogaster (fruit fly): Hira
Caenorhabditis elegans (nematode): hira-1
Saccharomyces cerevisiae (budding yeast): HIR1, HIR2
Arabidopsis thaliana (thale cress): HIRA
Rattus norvegicus (rat): Hira
Danio rerio (zebrafish): hira
Schizosaccharomyces pombe (fission yeast): slm9, hip1
Oryza sativa japonica (Japanese rice): 4347889

[Cross-references]
COG: COG2319

[References]
Zhang R et al. Formation of MacroH2A-containing senescence-associated heterochromatin foci and senescence driven by ASF1a and HIRA. Dev Cell 8:19-30 (2005) doi:10.1016/j.devcel.2004.10.019
Krawitz DC et al. Chromatin assembly factor I mutants defective for PCNA binding require Asf1/Hir proteins for silencing. Mol Cell Biol 22:614-25 (2002) doi:10.1128/MCB.22.2.614-625.2002
